Category: slc40
Organism: Homo sapiens
Source: Surfaceome, functional category of intercellular communication
Parent category: transporter

Members (1):
1. SLC40A1